MNXR149642: reaction in the MetaNetX namespace

Reaction: rifamycin B (MNXM1363968) + H(+) (MNXM1) + NADP(+) (MNXM5) = rifamycin O (MNXM1363977) + NADPH (MNXM738702)
Mass and charge balanced.

The same reaction in each source database:
- MetaCyc RXN-9612: rifamycin B + NADP+ <= rifamycin O + NADPH
